SMAD4 (Homo sapiens): relations recorded in PhosphoSitePlus

SMAD4 has its phosphorylation controlled by ABL1 [PMID 36959211]; GSK3B [PMID 25373906]; MAPK3 [PMID 25373906, 28115363]; NLK [PMID 19690946, 23749302, 25159151, 27251275]; PLK1 [PMID 35437307]; STK11 [PMID 20974850].
SMAD4 has its state changed by MAPK3 [PMID 10197981, 10934479, 11294908, 12592392, 16260601, 19114992 and 3 more].